RPL37 (Homo sapiens): relations recorded in Comparative Toxicogenomics Database
Gene-to-gene relations here were derived automatically, often by joining two papers through a shared chemical. They need not mean that one gene acts on the other.

RPL37 has its expression controlled by MIR4516 [PMID 27329587]; NAT10 [PMID 35877022]; NOG [PMID 27188386].
RPL37 has its state changed by AQP7 [PMID 11972053, 32406909]; AQP9 [PMID 11972053, 19341753, 32406909]; AS3MT [PMID 28537708, 32406909]; CTSL [PMID 23968587, 32406909]; GSTO1 [PMID 16930657, 32406909]; PNP [PMID 12928150, 19248796, 32406909]; SLCO1B1 [PMID 16479312, 32406909].
RPL37 is affected by (-)-epigallocatechin 3-gallate [PMID 22079256]; 4,4'-sulfonyldiphenol [PMID 34186270]; 5-fluorouracil [PMID 16557594]; Aluminum [PMID 27329587]; Arsenic Trioxide [PMID 20458559]; Bisphenol B [PMID 34186270]; Copper [PMID 20971185, 27329587]; FR900359 [PMID 37730182]; FREE Fe [PMID 27329587]; Iron [PMID 27329587]; Manganese [PMID 27329587]; aristolochic acid A [PMID 33212167]; arsenite(3-) [PMID 32406909]; benzo[a]pyrene [PMID 27901495]; benzo[a]pyrene diol epoxide I [PMID 19150397]; bis(2-ethylhexyl) phthalate [PMID 28412506]; bisphenol A [PMID 22576693, 30903817, 32145629, 34186270, 35598803]; bisphenol F [PMID 34186270]; cadmium atom [PMID 35301059]; diuron [PMID 35967413]; dorsomorphin [PMID 27188386]; entinostat [PMID 27188386]; ethyl methanesulfonate [PMID 23649840]; gemcitabine [PMID 17039268]; lead(0) [PMID 27329587, 28903495].
RPL37 is affected by methyl methanesulfonate [PMID 23649840]; phenylmercury acetate [PMID 26272509, 27188386]; potassium chromate [PMID 22079256]; ribonucleotide; succimer [PMID 26378955]; sunitinib [PMID 31533062]; thapsigargin [PMID 22378314]; trichostatin A [PMID 24935251]; tunicamycin [PMID 22378314, 29453283]; urethane [PMID 28818685]; valproic acid [PMID 23179753, 24383497, 24935251, 25192806, 26272509, 27188386 and 1 more]; vorinostat [PMID 27188386].
RPL37 is in a complex with G3BP1.